Curated chemical-gene interactions, Comparative Toxicogenomics Database
Organism: organism not stated

The compound results in increased expression of mRNA:
- NOS2 (PMID 12937821)

Interactions in context:
- pyrrolidine dithiocarbamic acid inhibits the reaction [the compound results in increased expression of NOS2 mRNA] (PMID 12937821)

Compound: Arginine Vasopressin (MeSH D001127)
